TRIM38: innate immunity interactions
Curated in InnateDB. Organism: Homo sapiens.

- TRIM38 physically associates with AZI2 (physical association). anti tag coimmunoprecipitation, epithelial cell, embryonic kidney cell line, PMID 22539786